RPE-retinal G protein-coupled receptor (gene RGR, UniProt P47804, HMDBP10833, locus 10q23)

Organism: Homo sapiens
Location: Membrane; Multi-pass membrane protein
General function: Involved in G-protein coupled receptor protein signaling pathway
Specific function: Receptor for all-trans- and 11-cis-retinal. Binds preferentially to the former and may catalyze the isomerization of the chromophore by a retinochrome-like mechanism
Domains: 7tm_1 (PF00001)

Associated metabolites:
Retinal

Gene Ontology:
Component: integral to membrane; intrinsic to membrane; cell part; membrane part
Function: transmembrane receptor activity; receptor activity; signal transducer activity; molecular transducer activity; g-protein coupled receptor activity
Process: phototransduction; visual perception; sensory perception of light stimulus; sensory perception; neurological system process; system process; multicellular organismal process; g-protein coupled receptor protein signaling pathway; cell surface receptor linked signaling pathway; signaling pathway; signaling; signal transduction; regulation of cellular process; regulation of biological process; biological regulation

References:
PMID 15489334, PMID 15164054, PMID 7947717, PMID 10581022